A compound

[Properties]
* Formula: C6H6O4
* Exact mass: 142.0266
* Mol weight: 142.11

[Reactions]
* 1,2,3-Trihydroxybenzene <=> Phloroglucinol (R04297, EC 5.4.4.9)

Name of this compound: 1,2,3,5-Tetrahydroxybenzene
KEGG compound C03743

[Cross-references]
* CAS: 634-94-6
* PubChem: 6506
* ChEBI: 16746
* NIKKAJI: J134.769A
